Pathway: molybdopterin biosynthesis
Organism: Photorhabdus laumondii subsp. laumondii (strain DSM 15139 / CIP 105565 / TT01) (Photorhabdus luminescens subsp. laumondii)

Class: Cofactor biosynthesis

Member: GTP 3',8-cyclase, gene moaA (plu1499), UniProt Q7N6P6, EC 4.1.99.22
  GTP + AH2 + S-adenosyl-L-methionine = (8S)-3',8-cyclo-7,8-dihydroguanosine 5'-triphosphate + 5'-deoxyadenosine + L-methionine + A + H(+) [RHEA:49576]
  Cofactors: [4Fe-4S] cluster
  Function: Catalyzes the cyclization of GTP to (8S)-3',8-cyclo-7,8-dihydroguanosine 5'-triphosphate.
  Evidence for the pathway: by sequence model
Member: Cyclic pyranopterin monophosphate synthase, gene moaC (plu1500), UniProt Q7N6P5, EC 4.6.1.17
  (8S)-3',8-cyclo-7,8-dihydroguanosine 5'-triphosphate = cyclic pyranopterin phosphate + diphosphate [RHEA:49580]
  Function: Catalyzes the conversion of (8S)-3',8-cyclo-7,8-dihydroguanosine 5'-triphosphate to cyclic pyranopterin monophosphate (cPMP).
  Evidence for the pathway: by sequence model
